Organism: Brucella melitensis biotype 2 (strain ATCC 23457)

Sub-pathway: L-threonine from L-aspartate
Step 4 of 5: Homoserine kinase, gene thrB (BMEA_A0512), UniProt C0RHI3, EC 2.7.1.39
  L-homoserine + ATP = O-phospho-L-homoserine + ADP + H(+) [RHEA:13985]
  Evidence for the pathway: by sequence model

Pathway: L-threonine biosynthesis (amino-acid biosynthesis) in Brucella melitensis biotype 2 (strain ATCC 23457).
